Anthracene (cpd10014) in ModelSEED biochemistry

formula C14H10, charge 0, mass 178.0; SMILES c1ccc2cc3ccccc3cc2c1; InChIKey MWPLVEDNUUSJAV-UHFFFAOYSA-N

KEGG C14315; MetaCyc CPD-21675

Formed in:
- 2 H+ + Anthracene-9,10-dihydrodiol => 2 H2O + Anthracene (rxn07501, EC 1.14.-.-)
Consumed in:
- NADH + O2 + H+ + Anthracene => NAD + cis-1,2-Anthracenediol (rxn07518, EC 1.14.12.12)
- O2 + 2 H+ + Anthracene + 2 e- <=> Anthracene-9,10-dihydrodiol (rxn11686, EC 1.14.-.-)
- O2 + 2 H+ + Anthracene => Anthracene-9,10-dihydrodiol (rxn31524)